2-hexadec-9-enoyl-sn-glycerol 3-phosphate (cpd15354) in ModelSEED biochemistry

formula C19H36O7P, charge -1, mass 407.0

BiGG 2hdec9eg3p

Formed in:
- 2-hexadec-9-enoyl-sn-glycerol 3-phosphate [outside] <=> 2-hexadec-9-enoyl-sn-glycerol 3-phosphate [inside] (rxn07936)
- H2O + 1,2-dihexadec-9-enoyl-sn-glycerol 3-phosphate <=> H+ + hexadecenoate + 2-hexadec-9-enoyl-sn-glycerol 3-phosphate (rxn09127, EC 3.1.1.32)
Consumed in:
- H2O + 2-hexadec-9-enoyl-sn-glycerol 3-phosphate <=> 2 H+ + Glycerol-3-phosphate + hexadecenoate (rxn08821, EC 3.1.1.5)